Pathway figure: QTLs for S
Paper: Identification of Enzyme Activity Quantitative Trait Loci in a Solanum lycopersicum × Solanum pennellii Introgression Line Population. Marie-Caroline Steinhauser, et al. Plant Physiol. 2011 Nov;157(3):998-1014. PMC3252166, Figure 5
Automatic matches of the figure's words to Homo sapiens gene names (unchecked): PAEP

Caption: QTLs for S. pennellii IL-4-4 mapped onto a simplified scheme of the glycolysis pathway including associated reactions. Positive metabolic QTLs are depicted with a blue background and positive enzyme activity QTLs by blue arrows. Dark blue QTLs reflect significant differences at P < 0.01, and light blue QTLs reflect significant differences at P < 0.05. White boxes indicate metabolic traits with no significant differences; gray boxes depict nonmeasured metabolic traits (). EC numbers in italics indicate nonmeasured enzyme activity QTLs.
